MetaCyc pathway: theophylline degradation

13 reactions in ModelSEED biochemistry, ordered through shared intermediates.

1. rxn07763 | R07973 | NADH + O2 + H+ + Theophylline => H2O + NAD + Formaldehyde + 3-Methylxanthine | EC 1.13.12.-
2. rxn07757 | R07967 | NADH + O2 + H+ + 3-Methylxanthine => H2O + NAD + Formaldehyde + XAN | EC 1.13.12.-
3. rxn01522 | xanthine:NAD+ oxidoreductase | H2O + NAD + XAN <=> NADH + H+ + Urate | EC 1.1.1.204, 1.17.1.4
4. rxn07765 | R07975 | NADH + O2 + H+ + Theophylline => H2O + NAD + Formaldehyde + 1-Methylxanthine | EC 1.13.12.-
5. rxn07759 | R07969 | NADH + O2 + H+ + 1-Methylxanthine => H2O + NAD + Formaldehyde + XAN | EC 1.13.12.-
6. rxn01524 | Xanthine:oxygen oxidoreductase | H2O + O2 + XAN => H2O2 + Urate | EC 1.17.3.2
7. rxn22958 | RXN-12512.c | O2 + H+ + Theophylline + NADH-P-OR-NOP <=> H2O + Formaldehyde + 1-Methylxanthine + NAD-P-OR-NOP
8. rxn22941 | RXN-12485.c | O2 + H+ + 1-Methylxanthine + NADH-P-OR-NOP <=> H2O + Formaldehyde + XAN + NAD-P-OR-NOP | EC 1.14.13.178
9. rxn23395 | 1,3-dimethylurate synthase | Theophylline => 1,3-dimethylurate
10. rxn44199 | theophylline N3-demethylase | O2 + H+ + Theophylline + NADH-P-OR-NOP <=> H2O + Formaldehyde + 3-Methylxanthine + NAD-P-OR-NOP
11. rxn23396 | 3-methylurate synthase | 3-Methylxanthine => 3-methylurate
12. rxn23397 | 1-methylurate synthase | 1-Methylxanthine => 1-Methyluric acid
13. rxn42064 | unnamed reaction | O2 + H+ + 3-Methylxanthine + NADH-P-OR-NOP <=> H2O + Formaldehyde + XAN + NAD-P-OR-NOP

Classes: Alkaloid Degradation; Nitrogen Containing Secondary Compound Degradation; Secondary Metabolite Degradation; Degradation/Utilization/Assimilation